Metabolic reprograming in dermatomyositis
Pyruvate kinase M2 and the mitochondrial ATPase Inhibitory Factor 1 provide novel biomarkers of dermatomyositis: a metabolic link to oncogenesis. Fulvio Santacatterina, et al. J Transl Med. 2017;15:29. PMC5301421, Fig. 7

Metabolic reprograming in dermatomyositis. The scheme highlights the primary flux of energy provision pathways in the muscle of normal and DM patients. In normal muscle, most of the glucose taken up by the cell is oxidized in mitochondria to generate a high yield of ATP by oxidative phosphorylation. Mitochondrial activity also generates a little amount of reactive oxygen species (ROS) in the respiratory chain. In contrast, in muscle cells of DM patients glucose is partially oxidized in the cytoplasm to generate metabolic intermediates by the blockage imposed on the glycolytic pathway by the overexpression of the less active PKM2 isoform. Moreover, the overexpression of IF1 in mitochondria also limits cellular ATP availability enforcing aerobic glycolysis and enhancing the production of reactive oxygen species (ROS). Diversion of the glycolytic flux by blockade of glycolysis and oxidative phosphorylation provides the metabolic intermediates that become precursors for the biosynthesis of the macromolecules required for cellular proliferation. In addition, PKM2 can translocate into the nucleus and activates the transcription of several genes involved in cancer development [–]. Likewise, the IF1-mediated inhibition of the H+-ATP synthase generates a ROS signal that activates in the nucleus programs involved in proliferation, cell death resistance and invasion [–]. Thus, the concurrent increase of PKM2 and IF1 expression in the muscle of DM patients leads to metabolic rewiring and ROS signaling that are hallmarks of the oncogenic phenotype

Automatic matches of the figure's words to Homo sapiens gene names (unchecked): PKM
